L-methionine biosynthesis via salvage pathway in Escherichia coli O7:K1 (strain IAI39 / ExPEC)

Class: Amino-acid biosynthesis

Sub-pathway: S-methyl-5-thio-alpha-D-ribose 1-phosphate from S-methyl-5'-thioadenosine (hydrolase route)
Step 1 of 2: 5'-methylthioadenosine/S-adenosylhomocysteine nucleosidase, gene mtnN (ECIAI39_0163), UniProt B7NIC2, EC 3.2.2.9
  S-adenosyl-L-homocysteine + H2O = S-(5-deoxy-D-ribos-5-yl)-L-homocysteine + adenine [RHEA:17805]
  S-methyl-5'-thioadenosine + H2O = 5-(methylsulfanyl)-D-ribose + adenine [RHEA:13617]
  5'-deoxyadenosine + H2O => 5-deoxy-D-ribose + adenine [RHEA:29859]
  Evidence for the pathway: by sequence model
